Pathway figure: TGFB signaling
Paper: A molecular systems architecture of neuromuscular junction in amyotrophic lateral sclerosis. V. A. Shiva Ayyadurai, et al. NPJ Syst Biol Appl. 2025;11(NA). PMC11914587, F10
Text mining of the figure suggests these Homo sapiens genes: TGFBR1, TGFBR2, SMAD2

Caption: Activation of Smad2/3 by TGF-β promotes muscle atrophy via expression of p21 and p23. TGF-βR - TGF-β receptor; Smad Suppressor of mothers against decapentaplegic, p21 Protein p21, p15 Protein p15. Double-sided orange rectangle represents a molecular pathway within a cell; black arrow represents signal propagation; red flat arrow represents inhibition of signal propagation; purple lozenge represents mRNA; light blue pentagram represents the ligand; and, green step arrow represents a receptor
